# STE20-related kinase adapter protein beta (gene STRADB, UniProt Q9C0K7, HMDBP14113); also called STRAD beta, Amyotrophic lateral sclerosis 2 chromosomal region candidate gene 2 protein, CALS-21, ILP-interacting protein, Pseudokinase ALS2CR2

Organism: Homo sapiens
Specific function: Pseudokinase which, in complex with CAB39/MO25 (CAB39/MO25alpha or CAB39L/MO25beta), binds to and activates STK11/LKB1. Adopts a closed conformation typical of active protein kinases and binds STK11/LKB1 as a pseudosubstrate, promoting conformational change of STK11/LKB1 in an active conformation (By similarity).
Domains: Pkinase (PF00069)

## Associated metabolites
Pseudosubstrate

## Pathways
AMPK signaling pathway (map04152); mTOR signaling pathway (map04150)

## Gene Ontology
Biological process: negative regulation of extrinsic apoptotic signaling pathway in absence of ligand; activation of protein kinase activity; protein export from nucleus; cell morphogenesis; JNK cascade; protein phosphorylation; cell cycle arrest
Cellular component: cytoplasm; aggresome; nucleus; cytosol
Molecular function: ATP binding

## References
PMID 14702039, PMID 15815621, PMID 15489334, PMID 17344846, PMID 14517248, PMID 11161814, PMID 12048196